hydratropic aldehyde
Homo sapiens, Comparative Toxicogenomics Database, MeSH C013026

Hydratropic aldehyde results in decreased activity of protein:
- GSTM1, GSTP1 (PMID 11368548)

Interactions in context:
- GSTA1 protein affects the metabolism of [hydratropic aldehyde co-treated with Glutathione] (PMID 11368548)
- GSTA1 protein results in decreased activity of hydratropic aldehyde (PMID 11368548)
- GSTM1 protein affects the metabolism of [hydratropic aldehyde co-treated with Glutathione] (PMID 11368548)
- GSTM1 protein results in decreased activity of hydratropic aldehyde (PMID 11368548)
- GSTP1 protein affects the metabolism of [hydratropic aldehyde co-treated with Glutathione] (PMID 11368548)
- GSTP1 protein results in decreased activity of hydratropic aldehyde (PMID 11368548)

Effects on cell and tissue processes:
- [[[[[Felbamate results in increased xenobiotic metabolic process] which results in increased oxidation of SCH 54388] which results in increased chemical synthesis of 3-carbamoyl-2-phenylpropionaldehyde] which results in increased chemical synthesis of hydratropic aldehyde] which results in increased glutathionylation of hydratropic aldehyde] which results in increased cellular detoxification of aldehyde, in Liver (PMID 35786679)
- [Felbamate results in increased abundance of hydratropic aldehyde] which results in increased response to toxic substance, in Liver (PMID 35786679)
- [[[Felbamate results in increased xenobiotic metabolic process] which results in increased oxidation of SCH 54388] which results in increased chemical synthesis of 3-carbamoyl-2-phenylpropionaldehyde] which results in increased chemical synthesis of hydratropic aldehyde, in Liver (PMID 35786679)
- [[[[Felbamate results in increased xenobiotic metabolic process] which results in increased oxidation of SCH 54388] which results in increased chemical synthesis of 3-carbamoyl-2-phenylpropionaldehyde] which results in increased chemical synthesis of hydratropic aldehyde] which results in increased glutathionylation of hydratropic aldehyde, in Liver (PMID 35786679)
